Reaction: N,N-dimethylglycine zwitterion (CHEBI:58251) + dioxygen (CHEBI:15379) + (6S)-5,6,7,8-tetrahydrofolate(2-) (CHEBI:57453) => (6R)-5,10-methylenetetrahydrofolate(2-) (CHEBI:15636) + sarcosinate (CHEBI:46915) + hydrogen peroxide (CHEBI:16240) + hydron (CHEBI:15378)

Catalytic residues:
- His225 (His225 in PDB 1pj5 chain A, CATH 3.30.9.10): proton shuttle (general acid/base)
- Tyr259 (Tyr259 in PDB 1pj5 chain A, CATH 3.30.9.10): proton shuttle (general acid/base)
- Asp552 (Asp552 in PDB 1pj5 chain A, CATH 3.30.70.1400): proton shuttle (general acid/base)

Mechanism proposal 1 (rating 3 of 3): The initial deprotonation of the substrate amine by the His225–Tyr259 catalytic dyad is followed by the attack of the substrate on the FAD C4 position. A proton is abstracted from the covalent intermediate methyl group by the N5, with concomitant reduction of the isoalloxazine ring and release of the dimethylglycine iminium ion. The imminium ion is then transferred to the second active site. Here, the bound THF attacks the iminium ion via the nucleophilic N10 group with concomitant proton abstraction by Asp552. The next step involves the attack by the N5 group on the covalent intermediate with concomitant deprotonation of the N5 by the nascent sarcosine. An alternative possibility is that the N5 position attacks first and donates a proton to the covalent intermediate, followed by the nucleophilic attack of the N10 group with release of sarcosine.
Step 1. 
References: (PMID:12912903); (PMID:19369258)

The enzyme is dimethylglycine oxidase (tetrahydrofolate utilising) (EC 1.5.3.-), M-CSA entry 879. Reference protein: dmg (Q9AGP8) of Arthrobacter globiformis.
Catalyses the oxidative demethylation of N,N-dimethylglycine to yield sarcosine, 5,10-methylenetetrahydrofolate and hydrogen peroxide. The oxidation of dimethylglycine is coupled to the synthesis of 5,10-methylenetetrahydrofolate through an unusual substrate channelling mechanism. This channelling occurs by non-biased diffusion of the iminium intermediate through a large solvent cavity connecting active site 1 (N-terminus) and active site 2 (C-terminus). The synthesis of 5,10-methylenetetrahydrofolate (at active site 2) prevents the accumulation of formaldehyde (not shown), formed by hydrolysis of the iminium intermediate product (at active site 1).
